Caption: Model for mitochondrial oxidants as regulators of cellular metabolism. As described, an increase in metabolite flow to the mitochondria results in an increase in O2 consumption with the subsequent increased release of ROS into the cytosol. This increased ROS level is sensed by the cytosol, resulting in the activation of JNK1. In turn, JNK1 inhibits the activity of GSK-3β, most likely through a pathway involving RSK3. The resulting change in GSK-3 activity leads to augmented glycogen synthase (GS) activity. Increased glycogen synthase activity results in an increased conversion of glucose to glycogen, with a subsequent reduction in metabolic substrate and hence a fall in mitochondrial oxidants. In addition to the effects of peroxide on JNK activity, peroxide can also result in the decarboxylation of pyruvate and thereby reduce mitochondrial metabolism, represented as the flow of electrons (e−) through complexes I through IV. CoA, coenzyme A; CoQ, coenzyme Q; MnSOD, manganese superoxide dismutase.
Paper: Role for Mitochondrial Oxidants as Regulators of Cellular Metabolism. Shino Nemoto, et al. Mol Cell Biol. 2000 Oct;20(19):7311-7318. PMC86285, FIG. 9
Pathway figure: Model for mitochondrial oxidants as regulators of cellular metabolism
